cyclopropane fatty acid (CFA) biosynthesis (MetaCyc pathway; reactions matched in BKMS-react)

1. S-adenosyl-L-methionine + [phospholipid] cis-olefinic fatty acid = [phospholipid] fatty acid containing cyclopropane + S-adenosyl-L-homocysteine + H+
   enzyme: cyclopropane-fatty-acyl-phospholipid synthase (EC 2.1.1.79) [Escherichia coli K-12 cfa]
   note: natural substrates, generic
   ids: MetaCyc 2.1.1.79-RXN
Gene names in square brackets are Swiss-Prot proteins with that EC number.